Pathway figure: Representative mechanisms of resistance to ADCs and implications for biomarker-guided therapy in urothelial carcinoma
Paper: Advances in antibody-drug conjugates for urothelial carcinoma treatment. Jinchang Wei, et al. Cancer Biol Med. 2025 Oct 15;22(10). PMC12533752, F1
Text mining of the figure suggests these Homo sapiens genes: ABCB1, STING1, PDCD1, RPL17, AZIN2, GADL1, CD274, CTSA, CTSB, CTSC, CTSD, CTSE, CTSF, CTSG, CTSH, CTSK, CTSL, CTSO, CTSS, CTSV, CTSW, CTSZ, ANTXR2, ERBB2

Caption: Representative mechanisms of resistance to ADCs and implications for biomarker-guided therapy in urothelial carcinoma. Resistance may arise from antigen downregulation or heterogeneity, impaired internalization, lysosomal dysfunction (e.g., cathepsin B deficiency), and drug efflux via transporters such as MDR1. STING pathway suppression may also decrease immunogenicity and limit ADC-ICI synergy. Dashed lines indicate potential cross-resistance between MMAE-based ADCs (e.g., EV and DV). The inset summarizes key challenges in biomarker-guided selection, including HER2 IHC/ISH variability and tumor microenvironment factors. ADC, antibody-drug conjugate; PD-1, programmed death-1; PD-L1, programmed death-ligand 1; TME, tumor microenvironment; DNA, deoxyribonucleic acid; MMAE, monomethyl auristatin E; STING, stimulator of interferon genes; HER2, human epidermal growth factor receptor 2; IHC, immunohistochemistry; ISH, in situ hybridization; ICI, immune checkpoint inhibitors; MDR1, multidrug resistance protein 1; EV, enfortumab vedotin; DV, disitamab vedotin. The figures were created with BioRender.com, used with permission
